MNXR169267: muramoyltetrapeptide carboxypeptidase

Reaction: D-alanine (MNXM1105731) + N-acetyl-D-glucosaminyl-N-acetylmuramoyl-L-alanyl-meso-2,6-diaminoheptanedioate (MNXM1412991) = N-acetyl-D-glucosaminyl-N-acetylmuramoyl-L-alanyl-meso-2,6-diaminoheptanedioyl-D-alanine (MNXM1412990) + H2O (WATER)
Mass and charge balanced.
Compounds:
- D-alanine (MNXM1105731; chebi:57416), C3H7NO2, charge 0, SMILES C[C@@H]([NH3+])C(=O)[O-]
- N-acetyl-D-glucosaminyl-N-acetylmuramoyl-L-alanyl-meso-2,6-diaminoheptanedioate (MNXM1412991; chebi:233809), C34H54N6O20, charge -2, SMILES CC(=O)N[C@H]1[C@H](O[C@H]2[C@H](O[C@H](C)C(=O)N[C@@H](C)C(=O)N[C@H](CCC(=O)N[C@@H](CCC[C@@H]([NH3+])C(=O)[O-])C(=O)[O-])C(=O)[O-])[C@@H](NC(C)=O)C(O)O[C@@H]2CO)O[C@H](CO)[C@@H](O)[C@@H]1O
- N-acetyl-D-glucosaminyl-N-acetylmuramoyl-L-alanyl-meso-2,6-diaminoheptanedioyl-D-alanine (MNXM1412990; chebi:233808), C37H59N7O21, charge -2, SMILES CC(=O)N[C@H]1[C@H](O[C@H]2[C@H](O[C@H](C)C(=O)N[C@@H](C)C(=O)N[C@H](CCC(=O)N[C@@H](CCC[C@@H]([NH3+])C(=O)[O-])C(=O)N[C@H](C)C(=O)[O-])C(=O)[O-])[C@@H](NC(C)=O)C(O)O[C@@H]2CO)O[C@H](CO)[C@@H](O)[C@@H]1O
- H2O (WATER; mnx:WATER), H2O, charge 0, SMILES [H]O[H]
EC numbers: 3.4.17.13 (muramoyltetrapeptide carboxypeptidase)

The same reaction in each source database:
- Rhea 48688: N-acetyl-D-glucosaminyl-N-acetylmuramoyl-L-alanyl-meso-2,6-diaminoheptanedioyl-D-alanine + H2O = N-acetyl-D-glucosaminyl-N-acetylmuramoyl-L-alanyl-meso-2,6-diaminoheptanedioate + D-alanine
